Hormones
Rattus norvegicus, Comparative Toxicogenomics Database, MeSH D006728

Hormones affects the activity of protein:
- Lipe (PMID 3420405)
